Quantitative comparison of the metabolites in culture medium of each cell type related to glycolysis pathway and TCA cycle (mean values from three biological replicates): EC (columns in gray) and NEC (columns in black)
Comparative metabolomics and glycolysis enzyme profiling of embryogenic and nonembryogenic grape cells. Jonathan Parrilla, et al. FEBS Open Bio. 2018 May;8(5):784-798. PMC5929931, Figure 6
